Pathway: protoporphyrin-IX biosynthesis
Organism: Rhizobium etli (strain ATCC 51251 / DSM 11541 / JCM 21823 / NBRC 15573 / CFN 42)

Class: Porphyrin-containing compound metabolism

Sub-pathway: protoporphyrinogen-IX from coproporphyrinogen-III (O2 route)
Step 1 of 1: Oxygen-dependent coproporphyrinogen-III oxidase, gene hemF (RHE_CH03046), UniProt Q2K5S3, EC 1.3.3.3
  coproporphyrinogen III + O2 + 2 H(+) = protoporphyrinogen IX + 2 CO2 + 2 H2O [RHEA:18257]
  Cofactors: a divalent metal cation
  Location: Cytoplasm
  Function: Involved in the heme biosynthesis. Catalyzes the aerobic oxidative decarboxylation of propionate groups of rings A and B of coproporphyrinogen-III to yield the vinyl groups in protoporphyrinogen-IX.
  Evidence for the pathway: by sequence model
